Caption: SARS-CoV-2 infection is tightly regulated spatiotemporally. A viral spike glycoprotein bound to the host receptor (ACE2, APN/CD13) of lipid rafts/caveolae for viral entry triggers the downstream mechanism of pathogenesis and immunity (adapted from []. Alternatively, viruses hijack autophagy machinery for viral replication. Third, we speculate that coronavirus might utilize multivesicular bodies (MVBs) and take advantage of the exosomal pathway for egress (adapted from []. Caveolae-budded EVs are potential hijackable gates in cell communication of caveolin-related diseases named caveolinopathies. Note that the question mark indicates an alternative pathway as speculated for coronavirus to utilize multivesicular bodies (MVBs) and to take advantage of the exosomal pathway for egress. [Figure reproduced under Creative Commons Attribution-NonCommercial License 4.0 (CC BY-912)].
Paper: Caveolae-Mediated Extracellular Vesicle (CMEV) Signaling of Polyvalent Polysaccharide Vaccination: A Host–Pathogen Interface Hypothesis . Shengwen Calvin Li, et al. Pharmaceutics. 2022 Dec;14(12):2653. PMC9784826, F4
Pathway figure: Caveolae-Mediated Extracellular Vesicle (CMEV) Signaling of Polyvalent Polysaccharide Vaccination: A Host–Pathogen Interface Hypothesis
